A human gene variant entry

[Variations]
- mutations; OmimVar: 600694

[Networks]
- JAK-STAT signaling (nt06518)

[Diseases]
- Stuve-Wiedemann syndrome (H00462)
- Hyper-IgE syndrome (H01968)

The variant described above: IL6ST mutation
KEGG variant 3572v1, Homo sapiens
Type: Loss of function
Gene: IL6ST  interleukin 6 cytokine family signal transducer

[References]
- Minegishi Y. Hyper-IgE syndrome, 2021 update. Allergol Int 70:407-414 (2021) doi:10.1016/j.alit.2021.07.007
- Chen YH et al. Absence of GP130 cytokine receptor signaling causes extended Stuve-Wiedemann syndrome. J Exp Med 217:133568 (2020) doi:10.1084/jem.20191306
